Organism: Mus musculus
Source: miRTarBase
Content: experimentally tested microRNA to target interactions; genes are those of the organism named

Weak evidence from HITS-CLIP, PMID 19536157 (25):
Klra2, Nras, Ifitm7, Slc39a14, Msl1, Mmp12, St8sia1, Ctif, Atf2, Epha4, Grik3, Dusp18, Armc2, Wfs1, Slc60a2c, Tdrd1, Cytip, Tas1r3, Lzts3, Mast3, Gmeb1, Diaph2, Tubal3, C2cd4c, Prr5

Weak evidence from HITS-CLIP, PMID 21258322 (85):
Adam19, Ankle1, Arf3, Arl4c, Atg10, Atosb, Azi2, Bbc3, Bcl2l15, Bpifc, Cep76, Cnr1, Cops7b, Cry2, Dzank1, Fam107a, Fam168b, Fbxl14, Fnbp1, Fus, Gm1587, Hk2, Hook3, Ido2, Ids,
Insig2, Itpripl2, Jag2, Kctd11, Kif1b, Klhl21, Ldb3, Lhfpl4, Lin28b, Lonrf1, Lrrc19, Mast4, Mef2a, Mrps24, Ms4a4c, Nacc2, Nfatc2, Ociad2, Pappa, Pard6b, Phtf2, Piga, Pik3r1, Ppargc1a, Ppp1r14c,
Rnasel, Rnf157, Rraga, Rwdd4a, Sass6, Sh3kbp1, Sin3a, Skint7, Slc16a10, Slc25a46, Slc6a17, Slfn5, Slx1b, Ss18l1, Ssr1, Ston2, Synpo2l, Sytl4, Taf7, Tmem178b, Tnfrsf11a, Tnfsf10, Trp53rkb, Ubac1, Unc5a,
Unc5c, Usp27x, Wdr26, Wfdc12, Zc3h12d, Zfp11, Zfp354a, Zfp827, Zfp839, Zfp963

Weak evidence from HITS-CLIP, PMID 23142080 (23):
- Acvr2a (activin receptor IIA)
- Anln (anillin, actin binding protein)
- Brd10 (bromodomain containing 10)
- Cep170b (centrosomal protein 170B)
- Chek1 (checkpoint kinase 1)
- Csnk1g3 (casein kinase 1, gamma 3)
- Diras2 (DIRAS family, GTP-binding RAS-like 2)
- Dnajb6 (DnaJ heat shock protein family (Hsp40) member B6)
- Fat3 (FAT atypical cadherin 3)
- Fndc3a (fibronectin type III domain containing 3A)
- Gxylt1 (glucoside xylosyltransferase 1)
- Haus2 (HAUS augmin-like complex, subunit 2)
- Mtfr2 (mitochondrial fission regulator 2)
- Pcgf2 (polycomb group ring finger 2)
- Rbm47 (RNA binding motif protein 47)
- Scrt2 (scratch family zinc finger 2)
- Slc10a5 (solute carrier family 10 (sodium/bile acid cotransporter family), member 5)
- Slc6a8 (solute carrier family 6 (neurotransmitter transporter, creatine), member 8)
- Spock2 (sparc/osteonectin, cwcv and kazal-like domains proteoglycan 2)
- Spta1 (spectrin alpha, erythrocytic 1)
- Stxbp6 (syntaxin binding protein 6 (amisyn))
- Tbc1d22b (TBC1 domain family, member 22B)
- Zscan4d (zinc finger and SCAN domain containing 4D)

Weak evidence from HITS-CLIP, PMID 23597149 (22):
- Mtx3 (metaxin 3)
- Rnf152 (ring finger protein 152)
- Oas3 (2'-5' oligoadenylate synthetase 3)
- Bsn (bassoon)
- E2f1 (E2F transcription factor 1)
- Arl14epl (ADP-ribosylation factor-like 14 effector protein-like)
- Otog (otogelin)
- Erc1 (ELKS/RAB6-interacting/CAST family member 1)
- Phactr2 (phosphatase and actin regulator 2)
- Tcf4 (transcription factor 4)
- Cstf3 (cleavage stimulation factor, 3' pre-RNA, subunit 3)
- Prrg3 (proline rich Gla (G-carboxyglutamic acid) 3 (transmembrane))
- Fam169b (family with sequence similarity 169, member B)
- Tbc1d13 (TBC1 domain family, member 13)
- Asb13 (ankyrin repeat and SOCS box-containing 13)
- Synj2bp (synaptojanin 2 binding protein)
- Psd3 (pleckstrin and Sec7 domain containing 3)
- Syt2 (synaptotagmin II)
- Fbxl17 (F-box and leucine-rich repeat protein 17)
- Acot11 (acyl-CoA thioesterase 11)
- Cebpa (CCAAT/enhancer binding protein alpha)
- Foxn3 (forkhead box N3)

Weak evidence from HITS-CLIP, PMID 25083871 (97):
- 1110059G10Rik (RIKEN cDNA 1110059G10 gene)
- 4933427D06Rik (RIKEN cDNA 4933427D06 gene)
- A630001G21Rik (RIKEN cDNA A630001G21 gene)
- Ado (2-aminoethanethiol dioxygenase)
- AI429214 (expressed sequence AI429214)
- Akap7 (A kinase anchor protein 7)
- Arl15 (ADP-ribosylation factor-like 15)
- Atp7a (ATPase, copper transporting, alpha polypeptide)
- B3gnt2 (UDP-GlcNAc:betaGal beta-1,3-N-acetylglucosaminyltransferase 2)
- Bub1 (BUB1, mitotic checkpoint serine/threonine kinase)
- Casp8 (caspase 8)
- Casz1 (castor zinc finger 1)
- Ccdc138 (coiled-coil domain containing 138)
- Ccdc169 (coiled-coil domain containing 169)
- Ccna2 (cyclin A2)
- Ccpg1 (cell cycle progression 1)
- Cd28 (CD28 antigen)
- Cdk19 (cyclin dependent kinase 19)
- Chic1 (cysteine-rich hydrophobic domain 1)
- Chsy3 (chondroitin sulfate synthase 3)
- Csrnp3 (cysteine-serine-rich nuclear protein 3)
- Cwf19l2 (CWF19 like cell cycle control factor 2)
- Cysltr1 (cysteinyl leukotriene receptor 1)
- Eif2s1 (eukaryotic translation initiation factor 2, subunit 1 alpha)
- Eno2 (enolase 2, gamma neuronal)
- Ephb3 (Eph receptor B3)
- Etfbkmt (electron transfer flavoprotein beta subunit lysine methyltransferase)
- Fam114a1 (family with sequence similarity 114, member A1)
- Fbxo45 (F-box protein 45)
- Gabpb2 (GA repeat binding protein, beta 2)
- Gabra2 (gamma-aminobutyric acid type A receptor subunit alpha 2)
- Gfod1 (glucose-fructose oxidoreductase domain containing 1)
- Gngt1 (guanine nucleotide binding protein (G protein), gamma transducing activity polypeptide 1)
- Gpd1l (glycerol-3-phosphate dehydrogenase 1-like)
- Gsk3b (glycogen synthase kinase 3 beta)
- Htt (huntingtin)
- Iars2 (isoleucine-tRNA synthetase 2, mitochondrial)
- Il15ra (interleukin 15 receptor, alpha chain)
- Iws1 (IWS1, SUPT6 interacting protein)
- Kcna4 (potassium voltage-gated channel, shaker-related subfamily, member 4)
- Klf8 (Kruppel-like transcription factor 8)
- Loxl3 (lysyl oxidase-like 3)
- Lrrc75b (leucine rich repeat containing 75B)
- Maf (MAF bZIP transcription factor)
- Mtf1 (metal response element binding transcription factor 1)
- Mylk (myosin, light polypeptide kinase)
- Nxpe3 (neurexophilin and PC-esterase domain family, member 3)
- Oas1e (2'-5' oligoadenylate synthetase 1E)
- Oip5 (Opa interacting protein 5)
- Pdxk (pyridoxal (pyridoxine, vitamin B6) kinase)
- Pgm2l1 (phosphoglucomutase 2-like 1)
- Pitpnb (phosphatidylinositol transfer protein, beta)
- Piwil2 (piwi-like RNA-mediated gene silencing 2)
- Plag1 (pleiomorphic adenoma gene 1)
- Plau (plasminogen activator, urokinase)
- Plxna1 (plexin A1)
- Pofut1 (protein O-fucosyltransferase 1)
- Prl5a1 (prolactin family 5, subfamily a, member 1)
- Prpf18 (pre-mRNA processing factor 18)
- Ptdss1 (phosphatidylserine synthase 1)
- Rabgap1 (RAB GTPase activating protein 1)
- Rasa2 (RAS p21 protein activator 2)
- Rbbp9 (retinoblastoma binding protein 9, serine hydrolase)
- Rgl1 (ral guanine nucleotide dissociation stimulator,-like 1)
- Rps3 (ribosomal protein S3)
- Rsbn1l (round spermatid basic protein 1-like)
- Rufy2 (RUN and FYVE domain-containing 2)
- Satb2 (special AT-rich sequence binding protein 2)
- Slc12a2 (solute carrier family 12, member 2)
- Slc16a9 (solute carrier family 16 (monocarboxylic acid transporters), member 9)
- Slc1a7 (solute carrier family 1 (glutamate transporter), member 7)
- Slc41a3 (solute carrier family 41, member 3)
- Slc47a1 (solute carrier family 47, member 1)
- Snx27 (sorting nexin family member 27)
- Srgap3 (SLIT-ROBO Rho GTPase activating protein 3)
- Stard8 (StAR related lipid transfer domain containing 8)
- Tigd5 (tigger transposable element derived 5)
- Tll1 (tolloid-like)
- Tlr4 (toll-like receptor 4)
- Tmem161b (transmembrane protein 161B)
- Tmem167 (transmembrane protein 167)
- Tmem200a (transmembrane protein 200A)
- Tmem201 (transmembrane protein 201)
- Tmprss13 (transmembrane protease, serine 13)
- Tnrc6b (trinucleotide repeat containing 6b)
- Tpte (transmembrane phosphatase with tensin homology)
- Trhr (thyrotropin releasing hormone receptor)
- Uqcc4 (ubiquinol-cytochrome c reductase complex assembly factor 4)
- Uty (ubiquitously transcribed tetratricopeptide repeat containing, Y-linked)
- Zbtb39 (zinc finger and BTB domain containing 39)
- Zbtb41 (zinc finger and BTB domain containing 41)
- Zeb2os (zinc finger E-box binding homeobox 2, opposite strand)
- Zfp446 (zinc finger protein 446)
- Zfp462 (zinc finger protein 462)
- Zfp874b (zinc finger protein 874b)
- Zfp941 (zinc finger protein 941)
- Zscan4c (zinc finger and SCAN domain containing 4C)

microRNA: mmu-miR-466m-3p
